Glyceraldehyde-3-phosphate dehydrogenase (gene GAP, UniProt A0A0H3MAB5, HMDBP13211); also called GAPDH, NAD-dependent glyceraldehyde-3-phosphate dehydrogenase

Organism: Mycobacterium tuberculosis variant bovis BCG str. Pasteur 1173P2
EC: 1.2.1.12
Specific function: Catalyzes the oxidative phosphorylation of glyceraldehyde 3-phosphate (G3P) to 1,3-bisphosphoglycerate (BPG) using the cofactor NAD. The first reaction step involves the formation of a hemiacetal intermediate between G3P and a cysteine residue, and this hemiacetal intermediate is then oxidized to a thioester, with concomitant reduction of NAD to NADH. The reduced NADH is then exchanged with the second NAD, and the thioester is attacked by a nucleophilic inorganic phosphate to produce BPG.In vitro binds to human CD209 (DC-SIGN) and may help mediate adherence to host cells (PubMed:21203928).
Domains: Gp_dh_C (PF02800), Gp_dh_N (PF00044)

Reactions
reaction R01061 (experimental data)

Associated metabolites
Hemiacetal

Pathways
Biosynthesis of amino acids (map01230); Biosynthesis of secondary metabolites (map01110); Carbon metabolism (map01200); glycolysis; Glycolysis / Gluconeogenesis (map00010); Microbial metabolism in diverse environments (map01120)

Gene Ontology
Biological process: glucose metabolic process; glycolysis
Cellular component: cytoplasm
Molecular function: NAD binding; glyceraldehyde-3-phosphate dehydrogenase (NAD+) (phosphorylating) activity; NADP binding

References
PMID 17372194